Kinase: Srpk2 (serine/arginine-rich protein specific kinase 2)
Species: Mus musculus
Database: PhosphoSitePlus kinase-substrate dataset
Notation: residue and position, then seven residues on each side, with modifiable residues in lower case

Substrates (1):
- Srpk2 (serine/arginine-rich protein specific kinase 2): T485 PsHDRsRtVsAsstG (in vivo, human kinase)
